trans-Octodec-2-enoyl-ACP (cpd11572) in ModelSEED biochemistry

formula C29H53N2O8PRS, charge -1, mass 621.0

Formed in:
- 3-Hydroxyoctodecanoyl-ACP <=> H2O + trans-Octodec-2-enoyl-ACP (rxn05462, EC 4.2.1.0)
Consumed in:
- NADPH + H+ + trans-Octodec-2-enoyl-ACP <=> NADP + Octodecanoyl-ACP (rxn05463, EC 1.3.1.0)
- NADH + H+ + trans-Octodec-2-enoyl-ACP <=> NAD + Octodecanoyl-ACP (rxn05464, EC 1.3.1.0)